A plausible Buchwald-Hartwig catalytic cycle for the enolate-driven palladium catalyzed Alpha-vinylation reaction is illustrated in
Enantiospecific Total Synthesis of the Important Biogenetic Intermediates Along the Ajmaline Pathway, (+)-Polyneuridine and (+)-Polyneuridine Aldehyde, as well as 16-Epi-Vellosimine and Macusine A. Wenyuan Yin, et al. J Org Chem. ;75(10):3339-3349. PMC3188852, F6

A plausible Buchwald-Hartwig catalytic cycle for the enolate-driven palladium catalyzed α-vinylation reaction is illustrated in . It was felt the active Pd(0)L2 species was generated primarily by reduction of Pd(OAc)2 with triphenylphosphine in this phosphine-assisted catalytic cycle., The active Pd(0)L2 species could then undergo oxidative addition on the vinyl iodide to form a vinylpalladium(II) iodide complex. Ligation to the oxygen and rearrangement to the carbon atom at C(15) can then occur. Finally, reductive elimination of the carbon bound Pd(II) intermediate would furnish the desired E-olefin 10 while regenerating the active Pd(0)L2 species. A key to the success of this Pd-mediated cross coupling reaction rested on the enolate concentration. This must be high enough to permit ligand substitution to occur. It was well known that vinyl iodides would be quite reactive in the oxidative-addition step. If nucleophilic substitution of the iodide by the nucleophilic enolate in the coupling process was comparably slow, the rate of byproduct formation would be significant. Eventually, a highly reproducible yield could be obtained by employing an excess of the phosphine ligand. In the case of different substrates, sometimes it was necessary to carry out the reaction with a 10:1 ratio of PPh3 (30 mol%) to Pd(OAc)2 (3 mol%). The process then took three days to go to completion in comparison to that of five hours required under the original conditions, but the amount of byproducts () was decreased. The yield of the sequence in this series was 81%. Furthermore, the best solvent system to date was DMF/H2O (9/1), alternation to CH3CN, pure DMF, or DMF/H2O (4/1) resulted in no reaction or low yields. Because the conditions employed for the enolate driven palladium coupling process were different from the recent Buchwald-Hartwig arylation reactions, efforts were directed toward intramolecular α-vinylation under the conditions of the arylation process. This might permit lower catalyst loading, and be effective for both E and Z ethylidenes. The homogenous reaction conditions might permit a faster rate and thereby facilitate scaleup. In fact, Liao first reported a Pd(0) catalyzed α-vinylation process in which the cheaper DPEphos was employed in the case of a Z-ethylidene for the synthesis of (−)-koumidine. Moreover, utilization of this ligand for the synthesis of the E-ethylidene 10 was also executed by Liao et al. in 80% yield. However, a related approach has also been effective based on a palladium-catalyzed coupling of amino-tethered vinyl halides with ketones reported by Solé, Bonjoch et al., In this regard, ketone 22 was heated to 70–75 °C in the presence of a palladium (0) triphenylphosphine catalyst and potassium phenoxide. The intramolecular cyclization took place to afford ketone 10 in 80% yield, again in stereospecific fashion (See ). The use of the weaker potassium phenolate base limited the presence of any acetylene byproduct formed from loss of HI from halide 22.

Candidate Homo sapiens genes, from OCR of the figure and alias matching: CAV1, PPP4C, PDCD1LG2, BPIFA4P, STRN4, RNF216
